ArgR regulon
Corynebacterium amycolatum SK46, RegPrecise 3

Biological process: Arginine biosynthesis
Effector: Arginine
Regulator family: ArgR
Regulator locus tag: CORAM0001_1676
Regulog: ArgR - Corynebacteriaceae
Regulator type: Transcription factor
Regulation mode: repressor
Size: 8 genes in 1 operons
Method: comparative genomics reconstruction; positions are relative to the first gene's start codon

Regulated operons:
- argC-argJ-argB-argD-argF-argR-argG-argH. Sites: TGAATATCTTGCA at -35 (score 5); TGAATGTTTGGCA at -3 (score 4.5). Genes: argC (CORAM0001_1681): N-acetyl-gamma-glutamyl-phosphate reductase (EC 1.2.1.38); argJ (CORAM0001_1680): Glutamate N-acetyltransferase (EC 2.3.1.35) / N-acetylglutamate synthase (EC 2.3.1.1); argB (CORAM0001_1679): Acetylglutamate kinase (EC 2.7.2.8); argD (CORAM0001_1678): Acetylornithine aminotransferase (EC 2.6.1.11); argF (CORAM0001_1677): Ornithine carbamoyltransferase (EC 2.1.3.3); argR (CORAM0001_1676): Arginine pathway regulatory protein ArgR, repressor of arg regulon; argG (CORAM0001_1675): Argininosuccinate synthase (EC 6.3.4.5); argH (CORAM0001_1674): Argininosuccinate lyase (EC 4.3.2.1).
